AMP biosynthesis via de novo pathway in Mycobacterium bovis (strain BCG / Tokyo 172 / ATCC 35737 / TMC 1019)

Class: Purine metabolism

Sub-pathway: AMP from IMP
Step 1 of 2: Adenylosuccinate synthetase, gene purA (JTY_0365), UniProt C1AK32, EC 6.3.4.4
  IMP + L-aspartate + GTP = N(6)-(1,2-dicarboxyethyl)-AMP + GDP + phosphate + 2 H(+) [RHEA:15753]
  Cofactors: Mg(2+)
  Location: Cytoplasm
  Function: Plays an important role in the de novo pathway of purine nucleotide biosynthesis. Catalyzes the first committed step in the biosynthesis of AMP from IMP.
  Evidence for the pathway: by sequence model
